fadJ, enoyl-CoA hydratase/epimerase and isomerase/3-hydroxyacyl-CoA dehydrogenase (Escherichia coli K-12)
============================================================

Lipid-related gene in the LIPID MAPS Proteome Database (LMP007603). Gene ID 949097. UniProt P77399.

Synonyms: ECK2335; JW2338; yfcX
Summary: Also known as beta-oxidation complex II. [More information is available at EcoGene: EG14127]. During anaerobic beta-oxidation of fatty acids FadI, FadJ, and FadK serve functions parallel to those of FadA, FadB, and FadD in the aerobic pathway . [More information is available at EcoCyc: G7212].
Catalytic Activity: (3S)-3-hydroxyacyl-CoA = trans-2(or 3)-enoyl- CoA + H(2)O.
Catalytic Activity: (S)-3-hydroxyacyl-CoA + NAD(+) = 3-oxoacyl-CoA + NADH.
Catalytic Activity: (S)-3-hydroxybutanoyl-CoA = (R)-3- hydroxybutanoyl-CoA.
Function: Catalyzes the formation of a hydroxyacyl-CoA by addition of water on enoyl-CoA. Also exhibits 3-hydroxyacyl-CoA epimerase and 3-hydroxyacyl-CoA dehydrogenase activities. Strongly involved in the anaerobic degradation of long and medium-chain fatty acids in the presence of nitrate and weakly involved in the aerobic degradation of long-chain fatty acids. {ECO:0000269 PubMed:12270828, ECO:0000269 PubMed:12535077}.
Induction: Unlike the aerobic pathway, the anaerobic pathway is not strongly repressed by FadR regulatory protein.
Pathway: Lipid metabolism; fatty acid beta-oxidation.
Similarity: In the central section; belongs to the 3-hydroxyacyl- CoA dehydrogenase family. {ECO:0000305}.
Similarity: In the N-terminal section; belongs to the enoyl-CoA hydratase/isomerase family. {ECO:0000305}.
Subcellular Location: Cytoplasm {ECO:0000250}.
Subunit: Heterotetramer of two alpha chains (FadJ) and two beta chains (FadI). {ECO:0000250}.
KEGG pathways: beta-Alanine metabolism; beta-Oxidation; Biosynthesis of secondary metabolites; Biosynthesis of unsaturated fatty acids; Butanoate metabolism; Caprolactam degradation; Carbon metabolism; Fatty acid degradation; Fatty acid metabolism; Geraniol degradation; Limonene and pinene degradation; Lysine degradation; Metabolic pathways; Microbial metabolism in diverse environments; Propanoate metabolism; Tryptophan metabolism; Valine, leucine and isoleucine degradation
BioCyc pathways: fatty acid beta-oxidation I; fatty acid beta-oxidation III (unsaturated, odd number); methyl ketone biosynthesis
GO function: 3-hydroxyacyl-CoA dehydrogenase activity (IEA); 3-hydroxybutyryl-CoA epimerase activity (IEA); enoyl-CoA hydratase activity (IEA); NAD binding (IEA)
GO process: fatty acid beta-oxidation (IEA)
GO component: cytoplasm (IEA)
Domains: 3-hydroxyacyl-CoA dehydrogenase, C-terminal; 3-hydroxyacyl-CoA dehydrogenase, NAD binding; 3-hydroxyacyl-CoA dehydrogenase, conserved site; 6-phosphogluconate dehydrogenase, C-terminal-like; ClpP/crotonase-like domain; Crotonase_core_superfam; Dehydrogenase, multihelical; FadJ; NAD(P)-binding domain